2-Hydroxycyclohexane-1-carboxyl-CoA (cpd06704) in ModelSEED biochemistry

formula C28H42N7O18P3S, charge -4, mass 890.0; SMILES CC(C)(COP(=O)([O-])OP(=O)([O-])OC[C@H]1O[C@@H](n2cnc3c(N)ncnc32)[C@H](O)[C@@H]1OP(=O)([O-])[O-])[C@@H](O)C(=O)NCCC(=O)NCCSC(=O)C1CCCCC1O; InChIKey OIFANTIHESWSAR-AZKLLKNGSA-J

Synonyms: 2-hydroxy-cyclohexane-1-carbonyl-CoA; 2-hydroxy-cyclohexane-1-carboxyl-CoA

KEGG C09812; MetaCyc CPD-537

Consumed in:
- NAD + 2-Hydroxycyclohexane-1-carboxyl-CoA <=> NADH + H+ + 2-Oxocyclohexane-1-carbonyl-CoA (rxn03864, EC 1.1.1.-)
- 2-Hydroxycyclohexane-1-carboxyl-CoA => H2O + Cyclohex-1-ene-1-carboxyl-CoA (rxn03879, EC 4.2.1.-)